CD47
Type: protein
Organism: Homo sapiens
Identifier: Q08722
Protein name: Leukocyte surface antigen CD47

Curated causal relations that act on it:
1. THBS2 (Thrombospondin-2) up-regulates CD47 by binding.
  Evidence (PMID 8550562; Homo sapiens): We report here that iap is a receptor for the ts1 cbd and its vvm-containing peptides and that a function-blocking anti-iap mab inhibits the chemotactic response to ts1 and its cbd peptides in endothelial cells.